Organism: Streptococcus equi subsp. zooepidemicus (strain H70)

Sub-pathway: D-alanine from L-alanine
Step 1 of 1: Alanine racemase, gene alr (SZO_16090), UniProt C0MEB7, EC 5.1.1.1
  L-alanine = D-alanine [RHEA:20249]
  Cofactors: pyridoxal 5'-phosphate
  Function: Catalyzes the interconversion of L-alanine and D-alanine. May also act on other amino acids.
  Evidence for the pathway: by sequence model

Pathway: D-alanine biosynthesis (amino-acid biosynthesis) in Streptococcus equi subsp. zooepidemicus (strain H70).
